Target: NXNL2
Organism: Homo sapiens
Identifier: Q5VZ03
Protein name: Nucleoredoxin-like protein 2

Regulation collected from pathway and interaction resources:
- AR (Androgen receptor) regulates transcription of NXNL2 [HTRIdb; PMID 20610535]